# hsa-miR-548i

Organism: Homo sapiens
Source: miRTarBase
Content: experimentally tested microRNA to target interactions; genes are those of the organism named

Repressed targets with strong evidence (2):
- OGN (osteoglycin): Luciferase reporter assay, qRT-PCR (site CTTTCATTTTATTGAACTTGTAAA); PMID 36926413
- ZBTB11 (zinc finger and BTB domain containing 11): Luciferase reporter assay, qRT-PCR; PMID 28342861

Tested and not found to be a functional target (2):
- NR3C2 (nuclear receptor subfamily 3 group C member 2): Luciferase reporter assay, qRT-PCR; PMID 28342861
- TTC13 (tetratricopeptide repeat domain 13): Luciferase reporter assay, qRT-PCR; PMID 28342861

Weak evidence from HITS-CLIP, PMID 19536157 (4):
- SDAD1 (SDA1 domain containing 1)
- RYBP (RING1 and YY1 binding protein)
- SETD7 (SET domain containing 7, histone lysine methyltransferase)
- ZBTB37 (zinc finger and BTB domain containing 37)

Weak evidence from HITS-CLIP, PMID 23313552 (5):
- AQP3 (aquaporin 3 (Gill blood group))
- ITGB8 (integrin subunit beta 8)
- PCGF5 (polycomb group ring finger 5)
- SLC43A3 (solute carrier family 43 member 3)
- MKI67 (marker of proliferation Ki-67)

Weak evidence from HITS-CLIP, PMID 23706177 (1):
MTHFD1

Weak evidence from HITS-CLIP, PMID 23824327 (7):
LYRM2, PLEKHG7, CLDN16, KDM5A, EBNA1BP2, CTCFL, PRKG2

Weak evidence from HITS-CLIP, PMID 24906430 (1):
SMIM15

Weak evidence from HITS-CLIP, PMID 27418678 (3):
- AKAP11 (A-kinase anchoring protein 11)
- ZNF395 (zinc finger protein 395)
- MYO18A (myosin XVIIIA)

Weak evidence from PAR-CLIP, PMID 20371350 (31):
- RCC2 (regulator of chromosome condensation 2)
- ZNF724 (zinc finger protein 724)
- BACH1 (BTB domain and CNC homolog 1)
- BMI1 (BMI1 proto-oncogene, polycomb ring finger)
- KIAA1586 (KIAA1586)
- HSP90AA1 (heat shock protein 90 alpha family class A member 1)
- TNIP2 (TNFAIP3 interacting protein 2)
- GRPEL2 (GrpE like 2, mitochondrial)
- VDAC2 (voltage dependent anion channel 2)
- ZBTB43 (zinc finger and BTB domain containing 43)
- KIF3A (kinesin family member 3A)
- TBC1D13 (TBC1 domain family member 13)
- FOXK1 (forkhead box K1)
- NHS (NHS actin remodeling regulator)
- COMMD3-BMI1 (COMMD3-BMI1 readthrough)
- CBX3 (chromobox 3)
- SLC67A2 (solute carrier family 67 member 2)
- MPZL1 (myelin protein zero like 1)
- RAB8B (RAB8B, member RAS oncogene family)
- LEPROT (leptin receptor overlapping transcript)
- YAP1 (Yes1 associated transcriptional regulator)
- ZWINT (ZW10 interacting kinetochore protein)
- MSANTD4 (Myb/SANT DNA binding domain containing 4 with coiled-coils)
- PRRC1 (proline rich coiled-coil 1)
- THRAP3 (thyroid hormone receptor associated protein 3)
- MAP2K1 (mitogen-activated protein kinase kinase 1)
- PLAGL2 (PLAG1 like zinc finger 2)
- KHSRP (KH-type splicing regulatory protein)
- CCDC80 (coiled-coil domain containing 80)
- CLDN12 (claudin 12)
- BBS10 (Bardet-Biedl syndrome 10)

Weak evidence from PAR-CLIP, PMID 21572407 (51):
- ABHD5 (abhydrolase domain containing 5, lysophosphatidic acid acyltransferase)
- ACSM2B (acyl-CoA synthetase medium chain family member 2B)
- ANGPTL3 (angiopoietin like 3)
- ATP5MC3 (ATP synthase membrane subunit c locus 3)
- CHEK2 (checkpoint kinase 2)
- CRNKL1 (crooked neck pre-mRNA splicing factor 1)
- DR1 (down-regulator of transcription 1)
- ENPP5 (ectonucleotide pyrophosphatase/phosphodiesterase family member 5)
- ESYT1 (extended synaptotagmin 1)
- FAM135A (family with sequence similarity 135 member A)
- FAM53C (family with sequence similarity 53 member C)
- FOXN2 (forkhead box N2)
- G3BP1 (G3BP stress granule assembly factor 1)
- GIMAP4 (GTPase, IMAP family member 4)
- GPC4 (glypican 4)
- GPR27 (G protein-coupled receptor 27)
- H2BC5 (H2B clustered histone 5)
- HMGN2 (high mobility group nucleosomal binding domain 2)
- HOXA13 (homeobox A13)
- HPRT1 (hypoxanthine phosphoribosyltransferase 1)
- KATNAL1 (katanin catalytic subunit A1 like 1)
- KLF7 (KLF transcription factor 7)
- KLHL28 (kelch like family member 28)
- KLRC3 (killer cell lectin like receptor C3)
- KPNA1 (karyopherin subunit alpha 1)
- LIPA (lipase A, lysosomal acid type)
- MAP2K4 (mitogen-activated protein kinase kinase 4)
- METTL8 (methyltransferase 8, tRNA N3-cytidine)
- MKLN1 (muskelin 1)
- PARP15 (poly(ADP-ribose) polymerase family member 15)
- PCMTD1 (protein-L-isoaspartate (D-aspartate) O-methyltransferase domain containing 1)
- PDE12 (phosphodiesterase 12)
- PEX7 (peroxisomal biogenesis factor 7)
- PRELID1 (PRELI domain containing 1)
- PTBP1 (polypyrimidine tract binding protein 1)
- PTP4A1 (protein tyrosine phosphatase 4A1)
- RGPD4 (RANBP2 like and GRIP domain containing 4)
- RPL7L1 (ribosomal protein L7 like 1)
- SH3BGRL (SH3 domain binding glutamate rich protein like)
- SIK1 (salt inducible kinase 1)
- SIX4 (SIX homeobox 4)
- SLC35D4 (solute carrier family 35 member D4)
- SLC5A3 (solute carrier family 5 member 3)
- SPC25 (SPC25 component of NDC80 kinetochore complex)
- SPCS3 (signal peptidase complex subunit 3)
- SYNCRIP (synaptotagmin binding cytoplasmic RNA interacting protein)
- UBE2D2 (ubiquitin conjugating enzyme E2 D2)
- UBE2H (ubiquitin conjugating enzyme E2 H)
- WBP4 (WW domain binding protein 4)
- XIAP (X-linked inhibitor of apoptosis)
- XKR9 (XK related 9)

Weak evidence from PAR-CLIP, PMID 22012620 (16):
ARL13B, CCNB1, CSE1L, EFNA5, ETNK1, FRY, GDE1, HMBOX1, IKZF5, PAFAH1B2, PANX1, RAB32, RBM4B, SHISA9, SLC9A4, TMEM41B

Weak evidence from PAR-CLIP, PMID 22100165 (17):
- FEM1C (fem-1 homolog C)
- GTF2H5 (general transcription factor IIH subunit 5)
- MCC (MCC regulator of Wnt signaling pathway)
- MRPS5 (mitochondrial ribosomal protein S5)
- NECTIN3 (nectin cell adhesion molecule 3)
- NEK7 (NIMA related kinase 7)
- PLET1 (placenta expressed transcript 1)
- PRPS1L1 (phosphoribosyl pyrophosphate synthetase 1 like 1)
- PTCHD1 (patched domain containing 1)
- SAMD8 (sterile alpha motif domain containing 8)
- SEM1 (SEM1 26S proteasome subunit)
- TM6SF1 (transmembrane 6 superfamily member 1)
- VLDLR (very low density lipoprotein receptor)
- ZDHHC21 (zDHHC palmitoyltransferase 21)
- ZNF207 (zinc finger protein 207)
- ZNF562 (zinc finger protein 562)
- ZNRF2 (zinc and ring finger 2)

Weak evidence from PAR-CLIP, PMID 22291592 (1):
ZBTB20

Weak evidence from PAR-CLIP, PMID 23446348 (16):
ACTN4, ANP32B, BRIX1, CYP20A1, DDIT4, GRM5, LRRC55, MTHFD2, NPM3, POLR1B, RSBN1, TM9SF3, TRA2B, YOD1, ZNF154, ZNF711

Weak evidence from PAR-CLIP, PMID 23592263 (20):
- AGO2 (argonaute RISC catalytic component 2)
- ALG9 (ALG9 alpha-1,2-mannosyltransferase)
- ANKEF1 (ankyrin repeat and EF-hand domain containing 1)
- CEP120 (centrosomal protein 120)
- DDB1 (damage specific DNA binding protein 1)
- ERH (ERH mRNA splicing and mitosis factor)
- FAM3C (FAM3 metabolism regulating signaling molecule C)
- GTPBP2 (GTP binding protein 2)
- IL6ST (interleukin 6 cytokine family signal transducer)
- IPMK (inositol polyphosphate multikinase)
- KIF2C (kinesin family member 2C)
- KLHL11 (kelch like family member 11)
- MDFIC (MyoD family inhibitor domain containing)
- MTMR6 (myotubularin related protein 6)
- PEG10 (paternally expressed 10)
- PHB2 (prohibitin 2)
- SMAD5 (SMAD family member 5)
- XRCC6 (X-ray repair cross complementing 6)
- YWHAE (tyrosine 3-monooxygenase/tryptophan 5-monooxygenase activation protein epsilon)
- ZBTB38 (zinc finger and BTB domain containing 38)

Weak evidence from PAR-CLIP, PMID 24398324 (14):
- CAPZA1 (capping actin protein of muscle Z-line subunit alpha 1)
- CDC50B (cell division cycle 50 P4-ATPase accessory subunit B)
- CDK4 (cyclin dependent kinase 4)
- CELSR3 (cadherin EGF LAG seven-pass G-type receptor 3)
- CLIP1 (CAP-Gly domain containing linker protein 1)
- INHBA (inhibin subunit beta A)
- PTBP2 (polypyrimidine tract binding protein 2)
- SMG1 (SMG1 nonsense mediated mRNA decay associated PI3K related kinase)
- SPPL2A (signal peptide peptidase like 2A)
- SPRYD4 (SPRY domain containing 4)
- SVOP (SV2 related protein)
- TRIM37 (tripartite motif containing 37)
- UBE2D1 (ubiquitin conjugating enzyme E2 D1)
- USP53 (ubiquitin specific peptidase 53)

Weak evidence from PAR-CLIP, PMID 26701625 (6):
PPP1R18, PTPN1, PKD1, SDE2, NACC2, UHMK1

Weak evidence from PAR-CLIP, PMID 27292025 (6):
- CD47 (CD47 molecule)
- CDKL2 (cyclin dependent kinase like 2)
- RBMS2 (RNA binding motif single stranded interacting protein 2)
- RDH11 (retinol dehydrogenase 11)
- TPRA1 (transmembrane protein adipocyte associated 1)
- ZMPSTE24 (zinc metallopeptidase STE24)
